Lipid metabolism in Mycobacterium tuberculosis H37Rv
Subsystem of iEK1008, a genome-scale metabolic model of Mycobacterium tuberculosis H37Rv. It holds 18 reactions and 11 genes.

1. TMHAS5
   Trehalose dimycolate (alpha mycolate + methoxymycolate) + Trehalose dimycolate (alpha mycolate + methoxymycolate) + Trehalose -> 2 H2O + Tetramycolyl hexaarabinoside (tdm2 + tdm4 + tre) (Mtb)  (cytosol)
   MetaNetX MNXR104896

2. TMHAS6
   Trehalose dimycolate (alpha mycolate + ketomycolate) + Trehalose dimycolate (alpha mycolate + methoxymycolate) + Trehalose -> 2 H2O + Tetramycolyl hexaarabinoside (tdm3 + tdm4 + tre) (Mtb)  (cytosol)
   MetaNetX MNXR104897

3. BKDA2
   3-Methyl-2-oxobutanoate + Lipoamide -> S-(2-Methylpropanoyl)-dihydrolipoamide + CO2  (cytosol)
   Genes: bkdA [Rv2497c] and bkdB [Rv2496c]

4. BKDC
   S-(2-Methylpropanoyl)-dihydrolipoamide + CoA + H+ <-> Dihydrolipoamide + Isobutyryl-CoA  (cytosol)
   Genes: bkdC [Rv2495c]

5. S-2-methylbutanoyl-CoA enzyme N6-dihydrolipoyllysine
   S-(2-Methylbutanoyl)-dihydrolipoamide + CoA <-> 2-Methylbutanoyl-CoA + Dihydrolipoamide  (cytosol)
   Genes: bkdC [Rv2495c]

6. 2-oxoisovalerate dehydrogenase (acylating; 3-methyl-2-oxopentanoate), EC 1.3.99.3
   2-Methylbutanoyl-CoA + FAD -> Trans-2-Methylbut-2-enoyl-CoA + FADH2  (cytosol)
   Genes: fadE23 [Rv3140]
   Rhea 43780, 43781; MetaNetX MNXR95306

7. R02661
   FAD + Isobutyryl-CoA -> 2-Methylprop-2-enoyl-CoA + FADH2  (cytosol)
   Genes: fadE23 [Rv3140]

8. Geranylgeranyltranstransferase, EC 2.5.1.81
   Geranylgeranyl diphosphate + Isopentenyl diphosphate -> All trans Pentaprenyl diphosphate + Diphosphate  (cytosol)
   Genes: idsA1 [Rv3398c]
   Rhea 25696, 25697; KEGG R07475; MetaNetX MNXR100137

9. Trans pentaprenyltranstransferase, EC 2.5.1.-
   Isopentenyl diphosphate + All trans Pentaprenyl diphosphate -> All trans Hexaprenyl diphosphate + Diphosphate  (cytosol)
   Rhea 22632, 22634; KEGG R05613; MetaNetX MNXR103150

10. Trans-hexaprenyltranstransferase, EC 2.5.1.-
   All trans Hexaprenyl diphosphate + Isopentenyl diphosphate -> All-trans-Heptaprenyl diphosphate + Diphosphate  (cytosol)
   Genes: grcC1 [Rv0562]
   Rhea 20839, 20837; KEGG R05612; MetaNetX MNXR100621

11. R05611
   All-trans-Heptaprenyl diphosphate + Isopentenyl diphosphate -> All-trans-Octaprenyl diphosphate + Diphosphate  (cytosol)

12. LIPY
   10 H2O + 9 Triacylglycerol -> 9 1,2-Diacyl-sn-glycerol + Arachidic acid + 2 Hexadecanoate (n-C16:0) + 2 Hexacosanoate n C260 + 4 Octadecanoate (n-C18:0)  (cytosol)
   Genes: lipY [Rv3097c]

13. PKS121
   29 H+ + Hexacosanoyl-CoA + 5 Malonyl CoA + 5 (S)-Methylmalonyl-CoA + 20 NADPH -> 10 CO2 + 11 CoA + 8 H2O + 20 NADP+ + PENTA-METHYL-TRICONTANOYL  (cytosol)
   Genes: pks12 [Rv2048c]

14. PKS122
   CoA + PENTA-METHYL-TRICONTANOYL -> H2O + PENTA-METHYL-TRICONTANOYL-COA  (cytosol)
   Genes: pks12 [Rv2048c]

15. 3-Methyl-2-oxopentanoate:lipoamide oxidoreductase(decarboxylating and acceptor-2-methylpropanoylating), EC 1.2.4.4
   (S)-3-Methyl-2-oxopentanoate + H+ + Lipoamide -> S-(2-Methylbutanoyl)-dihydrolipoamide + CO2  (cytosol)
   Genes: bkdA [Rv2497c] and bkdB [Rv2496c]
   MetaNetX MNXR94911

16. Phosphate acetyltransferase, EC 2.3.1.8, 2.3.1.222
   Phosphate + Propanoyl-CoA <-> CoA + Propanoyl phosphate  (cytosol)
   Genes: pta [Rv0408]
   Rhea 28046, 28049; KEGG R00921; MetaNetX MNXR102416

17. PKS2
   23 H+ + Hexadecanoyl-MAS + Malonyl CoA + 7 (S)-Methylmalonyl-CoA + 15 NADPH -> 8 CO2 + 7 CoA + 7 H2O + Hydroxyphthioceranoyl-CoA + Mycocerosic acid synthase + 15 NADP+  (cytosol)
   Genes: pks2 [Rv3825c]

18. MAS3
   Mycocerosic acid synthase + Palmitoyl-CoA (n-C16:0CoA) -> CoA + Hexadecanoyl-MAS  (cytosol)
   Genes: mas [Rv2940c]

Genes: fadE23, bkdC, bkdA, bkdB, idsA1, pks2, mas, lipY, pks12, pta, grcC1